Heparin
Canis lupus familiaris, Comparative Toxicogenomics Database, MeSH D006493

Effects on cell and tissue processes:
- Heparin inhibits the reaction [Hydrogen Peroxide results in increased apoptotic DNA fragmentation], in Epithelial Cells, Cell Line (PMID 10469363)
- Heparin inhibits the reaction [Hydrogen Peroxide results in increased apoptotic process], in Epithelial Cells, Cell Line (PMID 10469363)
- Heparin inhibits the reaction [p-Methoxy-N-methylphenethylamine results in increased histamine secretion mediated by immunoglobulin], in Mast Cells, Tumor Cells, Cultured (PMID 7682786)
